# Dimenhydrinate H1-Antihistamine Blood Vessel Constriction Action Pathway (SMP0175041)

Organism: Homo sapiens
Category: Metabolite Pathway / Drug Action

## Description
Dimenhydrinate is an H1-antihistamine and medication used to prevent and treat nausea, vomiting, vertigo, and motion sickness.. H1-antihistamines interfere with the agonist action of histamine at the H1 receptor and are administered to attenuate inflammatory process in order to treat conditions such as allergic rhinitis, allergic conjunctivitis, and urticaria. H1-antihistamines act on H1 receptors in T-cells to inhibit the immune response, in blood vessels to constrict dilated blood vessels, and in smooth muscles of lungs and intestines to relax those muscles. Allergies causes blood vessel dilation which causes swelling (edema) and fluid leakage. Dimenhydrinate inhibits the H1 histamine receptor on blood vessel endothelial cells. This normally activates the Gq signalling cascade which activates phospholipase C which catalyzes the production of Inositol 1,4,5-trisphosphate (IP3) and Diacylglycerol (DAG). Because of the inhibition, IP3 doesn't activate the release of calcium from the sarcoplasmic reticulum, and DAG doesn't activate the release of calcium into the cytosol of the endothelial cell. This causes a low concentration of calcium in the cytosol, and it, therefore, cannot bind to calmodulin. Calcium bound calmodulin is required for the activation of the calmodulin-binding domain of nitric oxide synthase. The inhibition of nitric oxide synthesis prevents the activation of myosin light chain phosphatase. This causes an accumulation of myosin light chain-phosphate which causes the muscle to contract and the blood vessel to constrict, decreasing the swelling and fluid leakage from the blood vessels caused by allergens.

## Proteins
Protein kinase C alpha type (PRKCA, P17252); Histamine H1 receptor (HRH1, P35367); Nitric oxide synthase, endothelial (NOS3, P29474); Voltage-dependent P/Q-type calcium channel subunit alpha-1A (CACNA1A, O00555); Voltage-dependent L-type calcium channel subunit beta-1 (CACNB1, Q02641); Voltage-dependent calcium channel subunit alpha-2/delta-2 (CACNA2D2, Q9NY47); Inositol 1,4,5-trisphosphate receptor type 1 (ITPR1, Q14643); Myosin light chain 3 (MYL3, P08590); Calmodulin-1 (CALM1, P0DP23); Myosin light chain kinase, smooth muscle (MYLK, Q15746); Phospholipase; Calmodulin

## Genes in the diagram
GNAQ, PLCB1, PPP1CB

## Compounds and other labels in the diagram
Activation; Calcium; Citrulline; diacylglycerol; Dimenhydrinate; FAD; Flavin Mononucleotide; Histamine; Hydrogen Ion; Inhibition; Inositol 1,4,5-trisphosphate; L-Arginine; Magnesium; Manganese; NADP; NADPH; Nitric oxide; Oxygen; Phosphatidylinositol 4,5-bisphosphate; Protein; Tetrahydrobiopterin; Water

## References
PMID 22035879, PMID 7913608, PMID 2174351, PMID 26499181, PMID 2890562, PMID 6701456, PMID 6387510, PMID 4074605, PMID 6449094, PMID 29126136, PMID 6385987, PMID 7925473, PMID 12508121, PMID 3417683, PMID 3357795, PMID 2789520